CDP-4-dehydro-3,6-dideoxy-D-glucose biosynthesis

Source: MetaCyc pathway diagram

Identifier: PWY-5833

Processes:
1. CTP + α-D-glucopyranose 1-phosphate + H+ <=> diphosphate + CDP-α-D-glucose
   catalysed by: AscA (needs or is activated by Co2+, Mg2+, Mn2+)
2. CDP-α-D-glucose => CDP-4-dehydro-6-deoxy-D-glucose + H2O
   catalysed by: AscB
3. H+ + CDP-4-dehydro-6-deoxy-D-glucose + NAD(P)H => H2O + CDP-4-dehydro-3,6-dideoxy-D-glucose + NAD(P)+
   catalysed by: CDP-4-dehydro-6-deoxyglucose reductase (AscD, AscC)
